Relations of Homo sapiens S-prenyl-L-cysteine zwitterion in HumanCyc, through Pathway Commons
Pathway Commons derived these pairs by rule from the database's reactions. Any PMIDs belong to those reactions, and may not test the pair.

S-prenyl-L-cysteine zwitterion is used to produce 3-methylbut-2-enal; L-cysteine zwitterion; hydrogen peroxide.